Drug: Zanapezil fumarate (JAN)
KEGG drug D09835

[Properties]
- Formula: C25H32N2O. C4H4O4
- Exact mass: 492.2624
- Mol weight: 492.61

[Efficacy]
- Nootropic, Acetylcholinesterase inhibitor

[Targets]
- ACHE

[Pathways of the targets]
- Cholinergic synapse (hsa04725)

[Classification]
- Target-based classification of drugs > Enzymes > Hydrolases (EC3) > Carboxylic-ester hydrolases > ACHE

[Cross-references]
- CAS: 142852-51-5
- PubChem: 124490574
- LigandBox: D09835
